EUG1 (SGD:S000002926)
GO-CAM causal activity model. Organism: Saccharomyces cerevisiae S288C.

Annotated activities:
- EUG1 acts in protein folding [PMID 11157982]
- EUG1 has obsolete unfolded protein binding [PMID 16002399]
- EUG1 has protein binding; input EPS1 [PMID 16002399]
- EUG1 has protein disulfide isomerase activity [PMID 11157982]
- EUG1 has protein-disulfide reductase (glutathione) activity [PMID 16002399]
- EUG1 has protein-disulfide reductase activity [PMID 16002399]
Other statements:
- EUG1 (located in endoplasmic reticulum) [PMID 26928762]